MNXR157849: Formation of Glycerol-3-Phosphate

Reaction: glycerol 2-phosphate (MNXM2527) = sn-glycerol 3-phosphate (MNXM66)
Mass and charge balanced.
Compounds:
- glycerol 2-phosphate (MNXM2527; chebi:58083), C3H7O6P, charge -2, SMILES O=P([O-])([O-])OC(CO)CO
- sn-glycerol 3-phosphate (MNXM66; chebi:57597), C3H7O6P, charge -2, SMILES O=P([O-])([O-])OC[C@H](O)CO

The same reaction in each source database:
- BiGG GLYC2P3Pc (Formation of Glycerol-3-Phosphate): Glycerol 3-phosphate = Glycerol 2-phosphate
- VMH GLYC2P3Pc: Glycerol 2-phosphate => Glycerol 3-phosphate
